DTTP biosynthesis in Vibrio cholerae serotype O1 (strain ATCC 39541 / Classical Ogawa 395 / O395)

Class: Pyrimidine metabolism

Member: Thymidylate synthase, gene thyA (VC0395_A0207), UniProt A5F8Y6, EC 2.1.1.45
  dUMP + (6R)-5,10-methylene-5,6,7,8-tetrahydrofolate = 7,8-dihydrofolate + dTMP [RHEA:12104]
  Location: Cytoplasm
  Evidence for the pathway: by sequence model
